RHEA:16957: 3',5'-cyclic-nucleotide phosphodiesterase

Enzyme classification: EC 3.1.4.17, 3',5'-cyclic-nucleotide phosphodiesterase; EC 3.1.4.35, 3',5'-cyclic-GMP phosphodiesterase
Equation: 3',5'-cyclic GMP + H2O = GMP + H(+)
Left side:
- 3',5'-cyclic GMP [3',5'-cyclic GMP(1−)]: CHEBI:57746; formula C10H11N5O7P, charge -1; SMILES Nc1nc2c(ncn2[C@@H]2O[C@@H]3COP(=O)([O-])O[C@H]3[C@H]2O)c(=O)[nH]1
- H2O [water]: CHEBI:15377; formula H2O, charge 0; SMILES O
Right side:
- GMP [guanosine 5'-monophosphate(2−)]: CHEBI:58115; formula C10H12N5O8P, charge -2; SMILES Nc1nc2c(ncn2[C@@H]2O[C@H](COP(=O)([O-])[O-])[C@@H](O)[C@H]2O)c(=O)[nH]1
- H(+) [hydron]: CHEBI:15378; formula H, charge 1; SMILES [H+]
Reaction SMILES (left to right): NC1=NC2=C(N=CN2[C@@H]2O[C@@H]3COP(=O)([O-])O[C@H]3[C@H]2O)C(=O)N1.[H]O[H]>>NC1=NC2=C(N=CN2[C@@H]2O[C@H](COP(=O)([O-])[O-])[C@@H](O)[C@H]2O)C(=O)N1.[H+]
Status: approved, chemically balanced.
Gene Ontology function: GO:0047555 3',5'-cyclic-GMP phosphodiesterase activity
Cross-references: MetaCyc 35-CYCLIC-GMP-PHOSPHODIESTERASE-RXN; Reactome R-HSA-4086392.3; Reactome R-HSA-418456.2; Reactome R-HSA-74059.2; KEGG R01234
Specific form of: a nucleoside 3',5'-cyclic phosphate + H2O = a nucleoside 5'-phosphate + H(+) (RHEA:14653)

Enzymes curated in Swiss-Prot (82 proteins, 27 organisms):
- Bos taurus (Bovine): PDE6A, Rod cGMP-specific 3',5'-cyclic phosphodiesterase subunit alpha (P11541; physiological direction left-to-right; experimental; PMID:33007200, PMID:38159849); PDE2A, cGMP-dependent 3',5'-cyclic phosphodiesterase (P14099; physiological direction left-to-right; experimental; PMID:1654333, PMID:6276403); PDE1A, Dual specificity calcium/calmodulin-dependent 3',5'-cyclic nucleotide phosphodiesterase 1A (P14100; physiological direction left-to-right; experimental; PMID:8537356); PDE6C, Cone cGMP-specific 3',5'-cyclic phosphodiesterase subunit alpha' (P16586; physiological direction left-to-right; by similarity); PDE6B, Rod cGMP-specific 3',5'-cyclic phosphodiesterase subunit beta (P23439; physiological direction left-to-right; experimental; PMID:33007200, PMID:38159849); PDE1B, Dual specificity calcium/calmodulin-dependent 3',5'-cyclic nucleotide phosphodiesterase 1B (Q01061; physiological direction left-to-right; experimental; PMID:1326531); PDE5A, cGMP-specific 3',5'-cyclic phosphodiesterase (Q28156; physiological direction left-to-right; by similarity); PRUNE1, Exopolyphosphatase PRUNE1 (Q5E9Y6; physiological direction left-to-right; by similarity)
- Canis lupus familiaris (Dog) (Canis familiaris): PDE5A, cGMP-specific 3',5'-cyclic phosphodiesterase (O77746; physiological direction left-to-right; by similarity); PDE6B, Rod cGMP-specific 3',5'-cyclic phosphodiesterase subunit beta (P33726; physiological direction left-to-right; experimental; PMID:8387203); PDE6A, Rod cGMP-specific 3',5'-cyclic phosphodiesterase subunit alpha (Q28263; physiological direction left-to-right; by similarity)
- Dictyostelium discoideum (Social amoeba): pde3, cGMP-specific 3',5'-cGMP phosphodiesterase 3 (B0G0Y8; physiological direction left-to-right; experimental; PMID:11171061); pdsA, cAMP/cGMP-dependent 3',5'-cAMP/cGMP phosphodiesterase A (P12019); pde7, cAMP/cGMP-dependent 3',5'-cAMP/cGMP phosphodiesterase 7 (Q54HY0; physiological direction left-to-right; experimental; PMID:17040207); pdeD, cGMP-dependent 3',5'-cGMP phosphodiesterase A (Q8MLZ3; physiological direction left-to-right; experimental; PMID:12429831, PMID:12429832, PMID:12198158); pdeE, cAMP/cGMP-dependent 3',5'-cAMP/cGMP phosphodiesterase B (Q8MM62; experimental; PMID:12574165)
- Drosophila melanogaster (Fruit fly): Pde1c, Dual specificity calcium/calmodulin-dependent 3',5'-cyclic nucleotide phosphodiesterase 1 (B7YZV4; physiological direction left-to-right; experimental; PMID:15673286); Pde9, High affinity cGMP-specific 3',5'-cyclic phosphodiesterase 9A (Q9I7S6; by similarity); Pde6, cGMP-specific 3',5'-cyclic phosphodiesterase (Q9VFI9; experimental; PMID:15673286, PMID:16232123, PMID:18503409); Pde11, Dual 3',5'-cyclic-AMP and -GMP phosphodiesterase 11 (Q9VJ79; physiological direction left-to-right; experimental; PMID:15673286)
- Homo sapiens (Human): PDE2A, cGMP-dependent 3',5'-cyclic phosphodiesterase (O00408; physiological direction left-to-right; experimental; PMID:15938621, PMID:29392776, PMID:9210593); PDE5A, cGMP-specific 3',5'-cyclic phosphodiesterase (O76074; physiological direction left-to-right; experimental; PMID:15260978, PMID:9714779); PDE9A, High affinity cGMP-specific 3',5'-cyclic phosphodiesterase 9A (O76083; experimental; PMID:18757755, PMID:21483814, PMID:9624146); PDE6A, Rod cGMP-specific 3',5'-cyclic phosphodiesterase subunit alpha (P16499; physiological direction left-to-right; experimental; PMID:20940301); PDE6B, Rod cGMP-specific 3',5'-cyclic phosphodiesterase subunit beta (P35913; physiological direction left-to-right; experimental; PMID:20940301); PDE6C, Cone cGMP-specific 3',5'-cyclic phosphodiesterase subunit alpha' (P51160; physiological direction left-to-right; experimental; PMID:21127010, PMID:28583373); PDE1A, Dual specificity calcium/calmodulin-dependent 3',5'-cyclic nucleotide phosphodiesterase 1A (P54750; physiological direction left-to-right; experimental; PMID:8557689); PDE1B, Dual specificity calcium/calmodulin-dependent 3',5'-cyclic nucleotide phosphodiesterase 1B (Q01064; physiological direction left-to-right; experimental; PMID:15260978, PMID:9419816); PDE3B, cGMP-inhibited 3',5'-cyclic phosphodiesterase 3B (Q13370; physiological direction left-to-right; by similarity); PDE1C, Dual specificity calcium/calmodulin-dependent 3',5'-cyclic nucleotide phosphodiesterase 1C (Q14123; physiological direction left-to-right; experimental; PMID:29860631, PMID:8557689); PDE3A, cGMP-inhibited 3',5'-cyclic phosphodiesterase 3A (Q14432; physiological direction left-to-right; experimental; PMID:8155697); PRUNE1, Exopolyphosphatase PRUNE1 (Q86TP1; physiological direction left-to-right; experimental; PMID:14998490); PDE11A, Dual 3',5'-cyclic-AMP and -GMP phosphodiesterase 11A (Q9HCR9; experimental; PMID:10725373, PMID:10906126, PMID:11050148, PMID:16330539); PDE10A, cAMP and cAMP-inhibited cGMP 3',5'-cyclic phosphodiesterase 10A (Q9Y233; experimental; PMID:10373451, PMID:10393245, PMID:17389385, PMID:27058447)
- Mus musculus (Mouse): Pde9a, High affinity cGMP-specific 3',5'-cyclic phosphodiesterase 9A (O70628; experimental; PMID:9624145); Pde11a, Dual 3',5'-cyclic-AMP and -GMP phosphodiesterase 11A (P0C1Q2; by similarity); Pde6b, Rod cGMP-specific 3',5'-cyclic phosphodiesterase subunit beta (P23440; physiological direction left-to-right; by similarity); Pde6a, Rod cGMP-specific 3',5'-cyclic phosphodiesterase subunit alpha (P27664; physiological direction left-to-right; by similarity); Pde1b, Dual specificity calcium/calmodulin-dependent 3',5'-cyclic nucleotide phosphodiesterase 1B (Q01065; physiological direction left-to-right; by similarity); Pde3b, cGMP-inhibited 3',5'-cyclic phosphodiesterase 3B (Q61409; physiological direction left-to-right; by similarity); Pde1a, Dual specificity calcium/calmodulin-dependent 3',5'-cyclic nucleotide phosphodiesterase 1A (Q61481; physiological direction left-to-right; experimental; PMID:15901640); Pde1c, Dual specificity calcium/calmodulin-dependent 3',5'-cyclic nucleotide phosphodiesterase 1C (Q64338; physiological direction left-to-right; experimental; PMID:8810348); Prune1, Exopolyphosphatase PRUNE1 (Q8BIW1; physiological direction left-to-right; by similarity); Pde10a, cAMP and cAMP-inhibited cGMP 3',5'-cyclic phosphodiesterase 10A (Q8CA95; experimental; PMID:10359840); Pde5a, cGMP-specific 3',5'-cyclic phosphodiesterase (Q8CG03; physiological direction left-to-right; by similarity); Pde6c, Cone cGMP-specific 3',5'-cyclic phosphodiesterase subunit alpha' (Q91ZQ1; physiological direction left-to-right; by similarity); Pde2a, cGMP-dependent 3',5'-cyclic phosphodiesterase (Q922S4; physiological direction left-to-right; experimental; PMID:21724846); Pde3a, cGMP-inhibited 3',5'-cyclic phosphodiesterase 3A (Q9Z0X4; physiological direction left-to-right; by similarity)
- Mycobacterium tuberculosis (strain ATCC 25618 / H37Rv): Rv0805, cAMP/cGMP dual specificity phosphodiesterase Rv0805 (P9WP65; experimental; PMID:16313172, PMID:18757371)
- Nostoc sp. (strain PCC 7120 / SAG 25.82 / UTEX 2576): alr5338, 3',5'-cyclic-nucleotide phosphodiesterase alr5338 (Q8YLG0; experimental)
- Plasmodium falciparum (isolate 3D7): PDEalpha, cGMP-specific 3',5'-cyclic phosphodiesterase alpha (Q8I5V4; experimental; PMID:16038615, PMID:18590734); PDEbeta, Dual 3',5'-cyclic-AMP and -GMP phosphodiesterase beta (Q8I6Z7; experimental; PMID:30794532); PDEdelta, cGMP-specific 3',5'-cyclic phosphodiesterase delta (Q8IKD3; curator inference; PMID:18452584)
- Rattus norvegicus (Rat): Pde6a, Rod cGMP-specific 3',5'-cyclic phosphodiesterase subunit alpha (D3Z8C9; physiological direction left-to-right; by similarity); Pde6b, Rod cGMP-specific 3',5'-cyclic phosphodiesterase subunit beta (D3ZDI8; physiological direction left-to-right; by similarity); Pde5a, cGMP-specific 3',5'-cyclic phosphodiesterase (O54735; physiological direction left-to-right; by similarity); Pde2a, cGMP-dependent 3',5'-cyclic phosphodiesterase (Q01062; physiological direction left-to-right; by similarity); Pde1b, Dual specificity calcium/calmodulin-dependent 3',5'-cyclic nucleotide phosphodiesterase 1B (Q01066; physiological direction left-to-right; experimental; PMID:1326532); Pde3a, cGMP-inhibited 3',5'-cyclic phosphodiesterase 3A (Q62865; physiological direction left-to-right; by similarity); Pde3b, cGMP-inhibited 3',5'-cyclic phosphodiesterase 3B (Q63085; physiological direction left-to-right; experimental; PMID:9631240); Pde1c, Dual specificity calcium/calmodulin-dependent 3',5'-cyclic nucleotide phosphodiesterase 1C (Q63421; physiological direction left-to-right; experimental; PMID:7568196); Prune1, Exopolyphosphatase PRUNE1 (Q6AYG3; physiological direction left-to-right; by similarity); Pde9a, High affinity cGMP-specific 3',5'-cyclic phosphodiesterase 9A (Q8QZV1; by similarity); Pde11a, Dual 3',5'-cyclic-AMP and -GMP phosphodiesterase 11A (Q8VID6; experimental; PMID:11502204); Pde10a, cAMP and cAMP-inhibited cGMP 3',5'-cyclic phosphodiesterase 10A (Q9QYJ6; experimental; PMID:10583409, PMID:14752115)
- Cricetulus griseus (Chinese hamster) (Cricetulus barabensis griseus): PDE1B1, Dual specificity calcium/calmodulin-dependent 3',5'-cyclic nucleotide phosphodiesterase 1B (Q64395; physiological direction left-to-right; by similarity)
- Drosophila ananassae (Fruit fly): Pde6, cGMP-specific 3',5'-cyclic phosphodiesterase (B3LVW5; by similarity)
- Drosophila erecta (Fruit fly): Pde6, cGMP-specific 3',5'-cyclic phosphodiesterase (B3P3K2; by similarity)
- Drosophila grimshawi (Hawaiian fruit fly) (Idiomyia grimshawi): Pde6, cGMP-specific 3',5'-cyclic phosphodiesterase (B4JXX2; by similarity)
- Drosophila mojavensis (Fruit fly): Pde6, cGMP-specific 3',5'-cyclic phosphodiesterase (B4K9L4; by similarity)
- Drosophila persimilis (Fruit fly): Pde6, cGMP-specific 3',5'-cyclic phosphodiesterase (B4G4E5; by similarity)
- Drosophila pseudoobscura pseudoobscura (Fruit fly): Pde6, cGMP-specific 3',5'-cyclic phosphodiesterase (Q298P4; by similarity)
- Drosophila sechellia (Fruit fly): Pde6, cGMP-specific 3',5'-cyclic phosphodiesterase (B4HEM4; by similarity)
- Drosophila simulans (Fruit fly): Pde6, cGMP-specific 3',5'-cyclic phosphodiesterase (B4QZU1; by similarity)
- Drosophila virilis (Fruit fly): Pde6, cGMP-specific 3',5'-cyclic phosphodiesterase (B4LVU6; by similarity)
- Drosophila willistoni (Fruit fly): Pde6, cGMP-specific 3',5'-cyclic phosphodiesterase (B4NAL6; by similarity)
- Drosophila yakuba (Fruit fly): Pde6, cGMP-specific 3',5'-cyclic phosphodiesterase (B4PSS5; by similarity)
- Gallus gallus (Chicken): PDE6C, Cone cGMP-specific 3',5'-cyclic phosphodiesterase subunit alpha' (P52731; physiological direction left-to-right; by similarity)
- Mycobacterium tuberculosis (strain CDC 1551 / Oshkosh): icc, cAMP/cGMP dual specificity phosphodiesterase MT0825 (P9WP64; by similarity)
- Pan troglodytes (Chimpanzee): PDE9A, High affinity cGMP-specific 3',5'-cyclic phosphodiesterase 9A (H2QL32; by similarity)
- Plasmodium yoelii: PDEgamma, cGMP-specific 3',5'-cyclic phosphodiesterase gamma (A0A077YBL0; curator inference; PMID:25784701)
- Takifugu rubripes (Japanese pufferfish) (Fugu rubripes): pde11a, Dual 3',5'-cyclic-AMP and -GMP phosphodiesterase 11A (Q1KKS3; by similarity)

Literature: PMID:18757755, PMID:16232123, PMID:12429832, PMID:18503409
